SLC9A7P1 (Homo sapiens): relations recorded in Comparative Toxicogenomics Database

SLC9A7P1 is affected by S-(1,2-dichlorovinyl)-L-cysteine [PMID 35811015]; lipopolysaccharide [PMID 35811015].